Glycan: (GalNAc)1 (GlcNAc)3 (LFuc)1 (Man)5
KEGG glycan G12031

Properties
  Mass: 1787.7
  Composition: (GalNAc)1 (GlcNAc)3 (LFuc)1 (Man)5

Cross-references
  CCSD
  GlyTouCan: G24374US
  JCGGDB: JCGG-STR015802
